Organism: Mus musculus
Source: PhosphoSitePlus regulatory sites

Modified sites with a known effect (4):
- T207 phosphorylation: YIQKQAQtERKSGKR | domain Troponin | function: activity, induced | PMID 12832403
- T216 phosphorylation: RKSGKRQtEREKKKK | domain Troponin | function: activity, inhibited | PMID 12832403
- S288 phosphorylation: INDNQKVsKTRGKAK | domain Troponin | function: phosphorylation | process: cytoskeletal reorganization | note: ROCK II induced desensitization to Ca++ and depression in maximal tension. | PMID 15774859
- T297 phosphorylation: TRGKAKVtGRWK___ | domain Troponin | function: phosphorylation | process: cytoskeletal reorganization | note: ROCK II induced desensitization to Ca++ and depression in maximal tension. | PMID 15774859

Protein: Tnnt2 (troponin T2, cardiac)
Protein type: Motility/polarity/chemotaxis; Motor
UniProt: P50752
